MNXR183238: selenophosphate:O-phospho-L-seryl-tRNA(Sec) selenium transferase

Reaction: L-Selenocysteinyl-tRNA(Sec) + 2 phosphate = selenophosphate + O-Phosphoseryl-tRNA(Sec) + H2O
Not balanced or not checked.

The same reaction in each source database:
- ModelSEED rxn39888 (selenophosphate:O-phospho-L-seryl-tRNA(Sec) selenium transferase): H2O + Selenophosphate + O-Phosphoseryl-tRNA(Sec) = 2 Phosphate + 2 H+ + L-Selenocysteinyl-tRNA(Sec)
